Text mining of the figure suggests these Homo sapiens genes: ADIPOQ, TNF, ROCK2, RHOD, ROCK1

Caption: Role of Rho/ROCK in adipocyte dysfunction and development. (Left) In the setting of obesity and metabolic syndrome, Rho/ROCK pathway is activated in adipose tissues, which promotes adipocyte hypertrophy, insulin resistance, upregulation of TNF-α and downregulation of adiponectin. (Right) In development and tissue regeneration, activated Rho/ROCK pathway positively regulates myogenesis, while it suppresses adipogenic differentiation. TNF-α, tumor necrosis factor.
Paper: Rho/Rho-Associated Coiled-Coil Forming Kinase Pathway as Therapeutic Targets for Statins in Atherosclerosis. Naoki Sawada, et al. Antioxid Redox Signal. 2014 Mar 10;20(8):1251-1267. PMC3934442, F7
Pathway figure: Rho/Rho-Associated Coiled-Coil Forming Kinase Pathway as Therapeutic Targets for Statins in Atherosclerosis
